butanamide + H2O = butanoate + NH4(+)
Rhea reaction RHEA:87035

Participants:
- butanamide: CHEBI:50724; formula C4H9NO, charge 0; SMILES CCCC(N)=O
- H2O [water]: CHEBI:15377; formula H2O, charge 0; SMILES O
- butanoate [butyrate]: CHEBI:17968; formula C4H7O2, charge -1; SMILES CCCC(=O)[O-]
- NH4(+) [ammonium]: CHEBI:28938; formula H4N, charge 1; SMILES [NH4+]
Status: approved, chemically balanced.
Specific form of: a monocarboxylic acid amide + H2O = a monocarboxylate + NH4(+) (RHEA:12020)

Literature: PMID:11453462
